MNXR191818: reaction in the MetaNetX namespace

Reaction: (2S)-ibuprofenoyl-CoA = (2R)-ibuprofenoyl-CoA
Mass and charge balanced.

The same reaction in each source database:
- Rhea 63176: (2S)-ibuprofenoyl-CoA = (2R)-ibuprofenoyl-CoA
